Methionine synthase reductase (gene MTRR, UniProt Q9UBK8, HMDBP00421, locus 5p15.31); also called MSR

Organism: Homo sapiens
EC: 1.16.1.8
Location: Isoform A:Cytoplasm
General function: Involved in oxidoreductase activity
Specific function: Involved in the reductive regeneration of cob(I)alamin cofactor required for the maintenance of methionine synthase in a functional state.
Domains: NAD_binding_1 (PF00175), FAD_binding_1 (PF00667), Flavodoxin_1 (PF00258)

Reactions:
[methionine synthase]-methylcob(I)alamin + S-Adenosylhomocysteine + NADP = [methionine synthase]-cob(II)alamin + NADPH+S-Adenosylmethionine (experimental data)

Associated metabolites:
FAD; Flavin mononucleotide; NADP; NADPH; S-Adenosylmethionine; Cob(II)alamin; Cob(I)alamin; Cyanocobalamin (PMID 15979034, 16268464, 15612980, 17611986, 17024475); S-Adenosylhomocysteine; L-Methionine (PMID 17079868, 17101561, 17369066); Hydroxocobalamin (PMID 17139284, 17016423)

Gene Ontology:
Biological process: methionine biosynthetic process; methionine metabolic process
Cellular component: nucleus; cytosol; intermediate filament cytoskeleton
Function: ion binding; oxidoreductase activity; transition metal ion binding; iron ion binding; cation binding; metal ion binding; binding; nucleotide binding; catalytic activity; fmn binding
Molecular function: oxidoreductase activity, acting on paired donors, with incorporation or reduction of molecular oxygen, NADH or NADPH as one donor, and incorporation of one atom of oxygen; NADP binding; FMN binding; iron ion binding; [methionine synthase] reductase activity; flavin adenine dinucleotide binding
Process: metabolic process; oxidation reduction

References:
PMID 15489334, PMID 12375236, PMID 15979034, PMID 15372022, PMID 10564814, PMID 9501215, PMID 18221906, PMID 10484769, PMID 10444342